2-[(15R)-hydroxy-(5Z,8Z,11Z,13E)-eicosatetraenoyl]-sn-glycero-3-phosphocholine (cpd37736) in ModelSEED biochemistry

formula C28H50NO8P, charge 0; SMILES CCCCC[C@@H](O)/C=C/C=C\C/C=C\C/C=C\CCCC(=O)O[C@H](CO)COP(=O)([O-])OCC[N+](C)(C)C; InChIKey UGWAFZVUHJCWOQ-FWJSUUQISA-N

Synonyms: (2R)-3-hydroxy-2-{[(5Z,8Z,11Z,13E,15R)-15-hydroxyicosa-5,8,11,13-tetraenoyl]oxy}propyl 2-(trimethylazaniumyl)ethyl phosphate; 2-(15R)-HETE-LPC

ChEBI 137583

Formed in:
- O2 + 2 H+ + Donor-H2 + 2-(5Z,8Z,11Z,14Z)-eicosatetraenoyl-sn-glycero-3-phosphocholine <=> H2O + Sulfur-Acceptors + 2-[(15R)-hydroxy-(5Z,8Z,11Z,13E)-eicosatetraenoyl]-sn-glycero-3-phosphocholine (rxn53546)
Consumed in:
- H2O + 2-[(15R)-hydroxy-(5Z,8Z,11Z,13E)-eicosatetraenoyl]-sn-glycero-3-phosphocholine => H+ + Glycerophosphocholine + (15R)-hydroxyeicosapentaenoate (rxn53550)